2-hydroxy-dATP diphosphohydrolase
KEGG reaction R09833

[Equation]
2-Hydroxy-dATP + H2O <=> 2-Hydroxy-dAMP + Diphosphate

[Compounds]
- H2O (C00001, H2O)
- Diphosphate (C00013, H4P2O7)
- 2-Hydroxy-dATP (C19969, C10H16N5O13P3)
- 2-Hydroxy-dAMP (C19970, C10H14N5O7P)

[Substrate-product pairs]
- 2-Hydroxy-dATP / 2-Hydroxy-dAMP (RC00002)

[Enzymes]
- 2-hydroxy-dATP diphosphatase (EC 3.6.1.56)

[Cross-references]
- RHEA: 31586
